RHEA:12204: dihydromonacolin L carboxylate + reduced [NADPH--hemoprotein reductase] + O2 = 3alpha-hydroxy-3,5-dihydromonacolin L carboxylate + oxidized [NADPH--hemoprotein reductase] + H2O + H(+)

Participants:
- dihydromonacolin L carboxylate: CHEBI:79031; formula C19H31O4, charge -1; SMILES C[C@@H]1CC[C@@H]2[C@@H](CC[C@@H](O)C[C@@H](O)CC(=O)[O-])[C@@H](C)C=C[C@H]2C1
- reduced [NADPH--hemoprotein reductase]: GENERIC:11964; reactive part FMNH2 (CHEBI:57618)
- O2 [dioxygen]: CHEBI:15379; formula O2, charge 0; SMILES O=O
- 3alpha-hydroxy-3,5-dihydromonacolin L carboxylate [3α-hydroxy-3,5-dihydromonacolin L carboxylate]: CHEBI:79036; formula C19H31O5, charge -1; SMILES C[C@@H]1CC[C@H]2C(=C[C@@H](O)[C@H](C)[C@@H]2CC[C@@H](O)C[C@@H](O)CC(=O)[O-])C1
- oxidized [NADPH--hemoprotein reductase]: GENERIC:11965; reactive part FMN (CHEBI:58210)
- H2O [water]: CHEBI:15377; formula H2O, charge 0; SMILES O
- H(+) [hydron]: CHEBI:15378; formula H, charge 1; SMILES [H+]
Reaction SMILES (left to right): [H][C@@]12/C=C\[C@H](C)[C@H](CC[C@@H](O)C[C@@H](O)CC(=O)[O-])[C@@]1([H])CC[C@@H](C)C2.CC1=C(C)C=C2C(=C1)NC1=C(NC(=O)NC1=O)N2C[C@H](O)[C@H](O)[C@H](O)COP(=O)([O-])[O-].O=O>>[H][C@]12CC[C@@H](C)C/C1=C/[C@@H](O)[C@H](C)[C@@H]2CC[C@@H](O)C[C@@H](O)CC(=O)[O-].CC1=C(C)C=C2C(=C1)/N=C1/C(=O)[N-]C(=O)N=C1N2C[C@H](O)[C@H](O)[C@H](O)COP(=O)([O-])[O-].[H]O[H].[H+]
Status: approved, chemically balanced.
Cross-references: MetaCyc RXN-15671; KEGG R10791
Comment: RHEA:12204 part of RHEA:42368

Literature: PMID:2276977, PMID:21495633, PMID:2921224
